IGF-IR signaling pathway
Deciphering the Role of Insulin-Like Growth Factor-I Receptor in Trastuzumab Resistance. Rita Nahta. Chemother Res Pract. 2012;2012:648965. PMC3399380, F2

IGF-IR signaling pathway. Increased expression of IGF-IR, or IGF-IR interaction and crosstalk with HER2 have been reported in models of Herceptin resistance. PI3K signaling has been implicated as a potential mechanism of IGF-IR-mediated Herceptin resistance. Inhibition of IGF-IR has been shown to increase sensitivity to Herceptin in preclinical studies.

Text mining of the figure suggests these Homo sapiens genes: GRB2, IRS1, MTOR
